Curated chemical-gene interactions, Comparative Toxicogenomics Database
Organism: Homo sapiens

Effects on cell and tissue processes:
- the compound results in increased positive regulation of protein import into nucleus, in MCF-7 Cells (PMID 31566444)
- [the compound results in increased positive regulation of protein import into nucleus] which affects the localization of THRB protein, in MCF-7 Cells (PMID 31566444)

Compound: diclazuril (MeSH C057884)
